Pathway figure: BAFF is involved in B cell differentiation and activation through the NFKB signaling pathway in RA
Paper: BAFF, involved in B cell activation through the NF-κB pathway, is related to disease activity and bone destruction in rheumatoid arthritis. Ling-ling Zhang, et al. Acta Pharmacol Sin. 2021 Oct;42(10):1665-1675. PMC8463593, F10
Automatic matches of the figure's words to Homo sapiens gene names (unchecked): CD19, CD27, CRP

Caption: A high level of serum BAFF was found in RA, while the BAFF level was associated with RF, CRP, DAS28, SJC, TJC, and bone lesions. BAFF activates alternative and canonical NF-κB pathways by binding to BAFF receptors, thereby promoting the proliferation, activation, and differentiation of B cells as well as B cell survival and maturation, which in turn results in the production of autoantibodies, immunoglobulins and cytokines and BAFF receptor further expression. Immune complexes are formed by autoantibodies and deposit joint synovium, which results in synovitis, pannus formation, bone erosion, and cartilage degradation.
